Candidate Homo sapiens genes, from OCR of the figure and alias matching: CRH, AVP, FKBP5

Caption: The HPA axis stress pathway and its epigenetic regulation. Solid black arrows indicate excitatory endocrine signaling along this cascade. Early-life stress (ELS) activates paraventricular nucleus (PVN) neurons in the hypothalamus to release corticotropin-releasing hormone (CRH) and arginine vasopressin (AVP) to the anterior pituitary, where they promote adrenocorticotropic hormone (ACTH) secretion. ACTH then stimulates glucocorticoid (cortisol) release from the adrenal cortex. Cortisol then acts on glucocorticoid receptors (GRs) and mineralocorticoid receptors (MRs) throughout the body, leading to increased transcription of stress response genes. Blunt-ended lines represent negative feedback. Transcriptional regulation direction is indicated by up and down arrows beside the effected protein. This is shown as eventually rising cortisol via GRs/MRs in the hypothalamus and anterior pituitary, which inhibits further CRH and ACTH release, regulating the stress response. FKBP5 demethylation is an epigenetic modification seen in both ASD and ELS. It leads to increased FKBP5 binding protein levels, increasing its negative feedback (blunted line) on GR in the limbic and cortical regions. This reduces GR sensitivity and GABAergic inhibition of the PVN, increasing CRH and ACTH release and contributing to dysregulation of the stress response
Paper: The Convergence of Early-Life Stress and Autism Spectrum Disorder on the Epigenetics of Genes Key to the HPA Axis. Edric Han, et al. Biology (Basel). 2026 Jan;15(1). PMC12785127, F1
Pathway figure: HPA axis stress pathway and its epigenetic regulation
